# Amidoxime reducing complex

Organism: Mus musculus
Source: MitoCarta3.0 (Rath et al. 2021, PMID:33174596)

Members (4):
- Cyb5r3 (cytochrome b5 reductase 3): (outer membrane)
- Mtarc2 (mitochondrial amidoxime reducing component 2): (outer membrane)
- Cyb5b (cytochrome b5 type B): (outer membrane)
- Mtarc1 (mitochondrial amidoxime reducing component 1): (outer membrane)

Parent terms: is a Detoxification
